One subsystem of iECW_1372, a genome-scale metabolic model of Escherichia coli W: 271 reactions and 10 genes (part 2 of 2).

- Glycerol 2-phosphate [extracellular space] <-> Glycerol 2-phosphate [periplasm]. Glycerol-2-phosphate transport via diffusion (extracellular to periplasm), encoded by ompC or phoE or ompF or ompN.
- Glycerol 3-phosphate [extracellular space] <-> Glycerol 3-phosphate [periplasm]. Glycerol-3-phosphate transport via diffusion (extracellular to periplasm), encoded by phoE or ompF or ompN or ompC.
- Guanosine [extracellular space] <-> Guanosine [periplasm]. Guanosine transport via diffusion (extracellular to periplasm), encoded by phoE or ompF or ompN or ompC.
- (R)-Glycerate [extracellular space] <-> (R)-Glycerate [periplasm]. D-glycerate transport via diffusion (extracellular to periplasm), encoded by phoE or ompF or ompN or ompC.
- Oxidized glutathione [extracellular space] <-> Oxidized glutathione [periplasm]. Glutathione (ox) transport via diffusion (extracellular to periplasm), encoded by phoE or ompF or ompN or ompC.
- Reduced glutathione [extracellular space] <-> Reduced glutathione [periplasm]. Glutathione transport via diffusion (extracellular to periplasm), encoded by phoE or ompF or ompN or ompC.
- GTP [extracellular space] <-> GTP [periplasm]. GTP transport via diffusion (extracellular to periplasm), encoded by phoE or ompF or ompN or ompC.
- 3-(3-hydroxy-phenyl)propionate [extracellular space] <-> 3-(3-hydroxy-phenyl)propionate [periplasm]. 3-(3-hydroxyphenyl)propionate transport via diffusion (extracellular to periplasm), encoded by ompF or ompN or ompC or phoE.
- Hydrogen peroxide [extracellular space] <-> Hydrogen peroxide [periplasm]. Hydrogen peroxide transport via diffusion (external), encoded by phoE or ompF or ompN or ompC.
- H2O [extracellular space] <-> H2O [periplasm]. H2O transport via diffusion (extracellular to periplasm), encoded by ompA or ompL or ompC or phoE or ompG or ompN or ompF (can also be spontaneous).
- Hydrogen sulfide [extracellular space] <-> Hydrogen sulfide [periplasm]. H2s transport via diffusion (extracellular to periplasm), encoded by phoE or ompF or ompN or ompC.
- Hydrogen [extracellular space] <-> Hydrogen [periplasm]. Hydrogen transport via diffusion (extracellular to periplasm), encoded by phoE or ompF or ompN or ompC.
- Hexanoate (n-C6:0) [extracellular space] <-> Hexanoate (n-C6:0) [periplasm]. Hexanoate transport via diffusion (extracellular to periplasm), encoded by ompC or phoE or ompF or ompN.
- Hypoxanthine [extracellular space] <-> Hypoxanthine [periplasm]. Hypoxanthine transport via diffusion (extracellular to periplasm), encoded by phoE or ompF or ompN or ompC.
- H+ [extracellular space] <-> H+ [periplasm]. Proton transport via diffusion (extracellular to periplasm), encoded by ompF or ompN or ompC or phoE.
- 3-hydroxycinnamic acid [extracellular space] <-> 3-hydroxycinnamic acid [periplasm]. 3-hydroxycinnamic acid transport via diffusion (extracellular to periplasm), encoded by phoE or ompF or ompN or ompC.
- L-Idonate [extracellular space] <-> L-Idonate [periplasm]. L-idonate transport via diffusion (extracellular to periplasm), encoded by phoE or ompF or ompN or ompC.
- Mercury charged 2 [extracellular space] <-> Mercury charged 2 [periplasm]. Mercury (Hg+2) transport via diffusion (extracellular to periplasm), encoded by phoE or ompF or ompN or ompC.
- Formate [extracellular space] <-> Formate [periplasm]. Formate transport via diffusion (extracellular to periplasm), encoded by phoE or ompF or ompN or ompC.
- L-Isoleucine [extracellular space] <-> L-Isoleucine [periplasm]. L-isoleucine transport via diffusion (extracellular to periplasm), encoded by phoE or ompF or ompN or ompC.
- L-Histidine [extracellular space] <-> L-Histidine [periplasm]. L-histidine transport via diffusion (extracellular to periplasm), encoded by phoE or ompF or ompN or ompC.
- IMP [extracellular space] <-> IMP [periplasm]. IMP transport via diffusion (extracellular to periplasm), encoded by phoE or ompF or ompN or ompC.
- Indole [extracellular space] <-> Indole [periplasm]. Indole transport via diffusion (extracellular to periplasm), encoded by phoE or ompF or ompN or ompC.
- L-Homoserine [extracellular space] <-> L-Homoserine [periplasm]. L-homoserine transport via diffusion (extracellular to periplasm), encoded by phoE or ompF or ompN or ompC.
- Myo-Inositol [extracellular space] <-> Myo-Inositol [periplasm]. Inositol transport via diffusion (extracellular to periplasm), encoded by phoE or ompF or ompN or ompC.
- L-Leucine [extracellular space] <-> L-Leucine [periplasm]. L-leucine transport via diffusion (extracellular to periplasm), encoded by phoE or ompF or ompN or ompC.
- Isethionic acid [extracellular space] <-> Isethionic acid [periplasm]. Isethionate transport via diffusion (extracellular to periplasm), encoded by phoE or ompF or ompN or ompC.
- Lipoate [extracellular space] <-> Lipoate [periplasm]. Lipoate transport via diffusion (extracellular to periplasm), encoded by ompN or ompC or ompF or phoE.
- Fructoselysine [extracellular space] <-> Fructoselysine [periplasm]. Fructoselysine transporter via diffusion (extracellular), encoded by phoE or ompF or ompN or ompC.
- Potassium [extracellular space] <-> Potassium [periplasm]. Potassium transport via diffusion (extracellular to periplasm), encoded by phoE or ompF or ompN or ompC.
- D-Fructuronate [extracellular space] <-> D-Fructuronate [periplasm]. D-fructuronate transport via diffusion (extracellular), encoded by phoE or ompF or ompN or ompC.
- L-Lactate [extracellular space] <-> L-Lactate [periplasm]. L-lactate transport via diffusion (extracellular to periplasm), encoded by ompF or ompN or ompC or phoE.
- L-alanine-D-glutamate [extracellular space] <-> L-alanine-D-glutamate [periplasm]. L-alanyl-D-glutamate transport via diffusion (extracellular to periplasm), encoded by ompC or ompN or phoE or ompF.
- L-alanine-L-glutamate [extracellular space] <-> L-alanine-L-glutamate [periplasm]. L-alanyl-L-glutamate transport via diffusion (extracellular to periplasm), encoded by ompC or ompN or phoE or ompF.
- Lactose [extracellular space] <-> Lactose [periplasm]. Lactose transport via diffusion (extracellular to periplasm), encoded by phoE or ompF or ompN or ompC.
- Melibiose [extracellular space] <-> Melibiose [periplasm]. Melibiose transport via diffusion (extracellular to periplasm), encoded by phoE or ompF or ompN or ompC.
- Methanol [extracellular space] <-> Methanol [periplasm]. Methanol transport via diffusion (extracellular to periplasm), encoded by ompN or ompF or ompC or phoE.
- S-Methyl-L-methionine [extracellular space] <-> S-Methyl-L-methionine [periplasm]. S-methyl-L-methionine transport via diffusion (extracellular to periplasm), encoded by phoE or ompF or ompN or ompC.
- D-Methionine [extracellular space] <-> D-Methionine [periplasm]. D-methionine transport via diffusion (extracellular to periplasm), encoded by phoE or ompF or ompN or ompC.
- D-Mannitol [extracellular space] <-> D-Mannitol [periplasm]. Mannitol transport via diffusion (extracellular to periplasm), encoded by phoE or ompF or ompN or ompC.
- L-Methionine Sulfoxide [extracellular space] <-> L-Methionine Sulfoxide [periplasm]. L-methionine S-oxide diffusion (extracellular), encoded by phoE or ompF or ompN or ompC.
- L-methionine-R-sulfoxide [extracellular space] <-> L-methionine-R-sulfoxide [periplasm]. L-methionine R-oxide diffusion (extracellular), encoded by phoE or ompF or ompN or ompC.
- Manganese [extracellular space] <-> Manganese [periplasm]. Manganese (Mn+2) transport via diffusion (extracellular to periplasm), encoded by phoE or ompF or ompN or ompC.
- Molybdate [extracellular space] <-> Molybdate [periplasm]. Molybdate transport via diffusion (extracellular to periplasm), encoded by phoE or ompF or ompN or ompC.
- L-Methionine [extracellular space] <-> L-Methionine [periplasm]. L-methionine transport via diffusion (extracellular to periplasm), encoded by phoE or ompF or ompN or ompC.
- Magnesium [extracellular space] <-> Magnesium [periplasm]. Magnesium (Mg+2) transport via diffusion (extracellular to periplasm), encoded by phoE or ompF or ompN or ompC.
- Minocycline [extracellular space] <-> Minocycline [periplasm]. Minocycline transport via diffusion (extracellular to periplasm), encoded by ompN or ompC or ompF or phoE.
- Methanesulfonate [extracellular space] <-> Methanesulfonate [periplasm]. Methanesulfonate transport via diffusion (extracellular to periplasm), encoded by phoE or ompF or ompN or ompC.
- L-Lysine [extracellular space] <-> L-Lysine [periplasm]. L-lysine transport via diffusion (extracellular to periplasm), encoded by phoE or ompF or ompN or ompC.
- Nitrous oxide [extracellular space] <-> Nitrous oxide [periplasm]. Nitrious oxide transport via diffusion (extracellular to periplasm), encoded by phoE or ompF or ompN or ompC.
- Nicotinate [extracellular space] <-> Nicotinate [periplasm]. Nicotinic acid transport via diffusion (extracellular to periplasm), encoded by phoE or ompF or ompN or ompC.
- L-Lyxose [extracellular space] <-> L-Lyxose [periplasm]. L-Lyxose transport via diffusion (extracellular to periplasm), encoded by phoE or ompF or ompN or ompC.
- Nitrate [extracellular space] <-> Nitrate [periplasm]. Nitrate transport via diffusion (extracellular to periplasm), encoded by ompN or phoE or ompF or ompC.
- Sodium [extracellular space] <-> Sodium [periplasm]. Sodium transport via diffusion (extracellular to periplasm), encoded by phoE or ompF or ompN or ompC.
- Nitric oxide [extracellular space] <-> Nitric oxide [periplasm]. Nitric oxide transport via diffusion (extracellular to periplasm), encoded by phoE or ompF or ompN or ompC.
- D-Malate [extracellular space] <-> D-Malate [periplasm]. D-Malate transport via diffusion (extracellular to periplasm), encoded by ompC or ompN or phoE or ompF.
- Ammonium [extracellular space] <-> Ammonium [periplasm]. Ammonia transport via diffusion (extracellular to periplasm), encoded by phoE or ompF or ompN or ompC.
- Nickel [extracellular space] <-> Nickel [periplasm]. Nickel transport via diffusion (extracellular to periplasm), encoded by phoE or ompF or ompN or ompC.
- NMN [extracellular space] <-> NMN [periplasm]. NMN transport via diffusion (extracellular to periplasm), encoded by phoE or ompF or ompN or ompC.
- Nitrite [extracellular space] <-> Nitrite [periplasm]. Nitrite transport via diffusion (extracellular to periplasm), encoded by phoE or ompF or ompN or ompC.
- Superoxide anion [extracellular space] <-> Superoxide anion [periplasm]. Superoxide anion transport via diffusion (extracellular to periplasm), encoded by ompN or ompC or phoE or ompF.
- O2 [extracellular space] <-> O2 [periplasm]. Oxygen transport via diffusion (extracellular to periplasm), encoded by phoE or ompF or ompN or ompC.
- Octanoate (n-C8:0) [extracellular space] <-> Octanoate (n-C8:0) [periplasm]. Octanoate transport via diffusion (extracellular to periplasm), encoded by phoE or ompF or ompN or ompC.
- Phenylacetaldehyde [extracellular space] <-> Phenylacetaldehyde [periplasm]. Phenethylacetaldehyde transport via diffusion (extracellular to periplasm), encoded by phoE or ompF or ompN or ompC.
- L-Malate [extracellular space] <-> L-Malate [periplasm]. Malate transport via diffusion (extracellular to periplasm), encoded by phoE or ompF or ompN or ompC.
- Ornithine [extracellular space] <-> Ornithine [periplasm]. Ornithine transport via diffusion (extracellular to periplasm), encoded by phoE or ompF or ompN or ompC.
- Orotate [extracellular space] <-> Orotate [periplasm]. Orotate transport via diffusion (extracellular to periplasm), encoded by ompC or ompN or ompF or phoE.
- D-Mannose 6-phosphate [extracellular space] <-> D-Mannose 6-phosphate [periplasm]. Mannose 6-phosphate transport via diffusion (extracellular to periplasm), encoded by phoE or ompF or ompN or ompC.
- Phenethylamine [extracellular space] <-> Phenethylamine [periplasm]. Phenethylamine transport via diffusion (extracellular to periplasm), encoded by phoE or ompF or ompN or ompC.
- 2(alpha-D-Mannosyl)-D-glycerate [extracellular space] <-> 2(alpha-D-Mannosyl)-D-glycerate [periplasm]. 2-O-alpha-mannosyl-D-glycerate transport via diffusion (extracellular to periplasm), encoded by phoE or ompF or ompN or ompC.
- D-Mannose [extracellular space] <-> D-Mannose [periplasm]. D-mannose transport via diffusion (extracellular to periplasm), encoded by phoE or ompF or ompN or ompC.
- L-Phenylalanine [extracellular space] <-> L-Phenylalanine [periplasm]. L-phenylalanine transport via diffusion (extracellular to periplasm), encoded by phoE or ompF or ompN or ompC.
- Phosphate [extracellular space] <-> Phosphate [periplasm]. Phosphate transport via diffusion (extracellular to periplasm), encoded by phoE or ompF or ompN or ompC.
- (R)-Pantothenate [extracellular space] <-> (R)-Pantothenate [periplasm]. Pantothenate transport via diffusion (extracellular to periplasm), encoded by phoE or ompF or ompN or ompC.
- Propanal [extracellular space] <-> Propanal [periplasm]. Propanal transport via diffusion (extracellular to periplasm), encoded by phoE or ompF or ompN or ompC.
- Propionate (n-C3:0) [extracellular space] <-> Propionate (n-C3:0) [periplasm]. Propionate transport via diffusion, encoded by ompN or ompF or ompC or phoE.
- L-Prolinylglycine [extracellular space] <-> L-Prolinylglycine [periplasm]. L-Prolinylglycine transport via diffusion (extracellular to periplasm), encoded by phoE or ompF or ompN or ompC.
- Pyridoxal [extracellular space] <-> Pyridoxal [periplasm]. Pyridoxal transport via diffusion (extracellular), encoded by ompC or ompF or ompN or phoE.
- Pyruvate [extracellular space] <-> Pyruvate [periplasm]. Pyruvate transport via diffusion (extracellular to periplasm), encoded by phoE or ompF or ompN or ompC.
- Phenylpropanoate [extracellular space] <-> Phenylpropanoate [periplasm]. 3-phenylpropionate transport via diffusion (extracellular to periplasm), encoded by phoE or ompF or ompN or ompC.
- Quinate [extracellular space] <-> Quinate [periplasm]. Quinate transport via diffusion (extracellular to periplasm), encoded by ompC or ompN or phoE or ompF.
- Phosphonate [extracellular space] <-> Phosphonate [periplasm]. Phosphonate transport via diffusion (extracellular to periplasm), encoded by phoE or ompF or ompN or ompC.
- Alpha-D-Ribose 5-phosphate [extracellular space] <-> Alpha-D-Ribose 5-phosphate [periplasm]. Ribose 5-phosphate transport via diffusion (extracellular to periplasm), encoded by phoE or ompF or ompN or ompC.
- L-Proline [extracellular space] <-> L-Proline [periplasm]. L-proline transport via diffusion (extracellular to periplasm), encoded by ompN or ompC or phoE or ompF.
- D-Ribose [extracellular space] <-> D-Ribose [periplasm]. Ribose transport via diffusion (extracellular to periplasm), encoded by phoE or ompF or ompN or ompC.
- L-Rhamnose [extracellular space] <-> L-Rhamnose [periplasm]. L-rhamnose transport via diffusion (extracellular to periplasm), encoded by ompC or phoE or ompF or ompN.
- Psicoselysine [extracellular space] <-> Psicoselysine [periplasm]. Psicoselysine transporter via diffusion (extracellular), encoded by ompC or ompN or phoE or ompF.
- D-Sorbitol [extracellular space] <-> D-Sorbitol [periplasm]. D-sorbitol transport via diffusion (extracellular to periplasm), encoded by phoE or ompF or ompN or ompC.
- Selenate [extracellular space] <-> Selenate [periplasm]. Selenate transport via diffusion (extracellular to periplasm), encoded by ompN or ompF or ompC or phoE.
- Shikimate [extracellular space] <-> Shikimate [periplasm]. Shikimate transport via diffusion (extracellular to periplasm), encoded by phoE or ompF or ompN or ompC.
- Selenite [extracellular space] <-> Selenite [periplasm]. Selenite transport via diffusion (extracellular to periplasm), encoded by ompN or ompF or ompC or phoE.
- Sulfur dioxide [extracellular space] <-> Sulfur dioxide [periplasm]. SO2 transport via diffusion (extracellular to periplasm), encoded by phoE or ompF or ompN or ompC.
- Sulfite [extracellular space] <-> Sulfite [periplasm]. Sulfite transport via diffusion (extracellular to periplasm), encoded by phoE or ompF or ompN or ompC.
- Sulfate [extracellular space] <-> Sulfate [periplasm]. Sulfate transport via diffusion (extracellular to periplasm), encoded by phoE or ompF or ompN or ompC.
- L-Serine [extracellular space] <-> L-Serine [periplasm]. L-serine transport via diffusion (extracellular to periplasm), encoded by phoE or ompF or ompN or ompC.
- Spermidine [extracellular space] <-> Spermidine [periplasm]. Spermidine transport via diffusion (extracellular to periplasm), encoded by phoE or ompF or ompN or ompC.
- Taurine [extracellular space] <-> Taurine [periplasm]. Taurine transport via diffusion (extracellular to periplasm), encoded by phoE or ompF or ompN or ompC.
- Thiocyanate [extracellular space] <-> Thiocyanate [periplasm]. Thiocyanate transport via diffusion (extracellular to periplasm), encoded by phoE or ompF or ompN or ompC.
- Succinate [extracellular space] <-> Succinate [periplasm]. Succinate transport via diffusion (extracellular to periplasm), encoded by phoE or ompF or ompN or ompC.
- Sucrose [extracellular space] <-> Sucrose [periplasm]. Sucrose transport transport via diffusion (extracellular to periplasm), encoded by phoE or ompF or ompN or ompC.
- Sulfoacetate [extracellular space] <-> Sulfoacetate [periplasm]. Sulfoaceate transport via diffusion (extracellular to periplasm), encoded by ompN or ompC or phoE or ompF.
- O-Phospho-L-serine [extracellular space] <-> O-Phospho-L-serine [periplasm]. Phospho-L-serine transport via diffusion (extracellular to periplasm), encoded by phoE or ompF or ompN or ompC.
- Thymidine [extracellular space] <-> Thymidine [periplasm]. Thymidine transport via diffusion (extracellular to periplasm), encoded by phoE or ompF or ompN or ompC.
- D-tartrate [extracellular space] <-> D-tartrate [periplasm]. D-tartrate transport via diffusion (extracellular to periplasm), encoded by ompN or ompC or phoE or ompF.
- Thiamin [extracellular space] <-> Thiamin [periplasm]. Thiamine transport via diffusion (extracellular to periplasm), encoded by phoE or ompF or ompN or ompC.
- L-tartrate [extracellular space] <-> L-tartrate [periplasm]. Tartrate transport via diffusion (extracellular to periplasm), encoded by phoE or ompF or ompN or ompC.
- L-Threonine O-3-phosphate [extracellular space] <-> L-Threonine O-3-phosphate [periplasm]. Phospho-L-threonine transport via diffusion (extracellular to periplasm), encoded by phoE or ompF or ompN or ompC.
- L-Threonine [extracellular space] <-> L-Threonine [periplasm]. L-threonine transport via diffusion (extracellular to periplasm), encoded by phoE or ompF or ompN or ompC.
- Trehalose [extracellular space] <-> Trehalose [periplasm]. Trehalose transport via diffusion (extracellular to periplasm), encoded by phoE or ompF or ompN or ompC.
- Thymine [extracellular space] <-> Thymine [periplasm]. Thymine transport via diffusion (extracellular to periplasm), encoded by ompF or ompN or ompC or phoE.
- L-Tryptophan [extracellular space] <-> L-Tryptophan [periplasm]. L-tryptophan transport via diffusion (extracellular to periplasm), encoded by phoE or ompF or ompN or ompC.
- Trimethylamine N-oxide [extracellular space] <-> Trimethylamine N-oxide [periplasm]. Trimethylamine N-oxide transport via diffusion (extracellular to periplasm), encoded by phoE or ompF or ompN or ompC.
- Trimethylamine [extracellular space] <-> Trimethylamine [periplasm]. Trimethylamine transport via diffusion (extracellular to periplasm), encoded by phoE or ompF or ompN or ompC.
- Thiosulfate [extracellular space] <-> Thiosulfate [periplasm]. Thiosulfate transport via diffusion (extracellular to periplasm), encoded by phoE or ompF or ompN or ompC.
- Tetracycline [extracellular space] <-> Tetracycline [periplasm]. Tetracycline transport via diffusion (extracellular to periplasm), encoded by ompN or ompC or ompF or phoE.
- Tungstate [extracellular space] <-> Tungstate [periplasm]. Tungstate transport via diffusion (extracellular to periplasm), encoded by ompC or ompN or phoE or ompF.
- Tyramine [extracellular space] <-> Tyramine [periplasm]. Tyramine transport via diffusion (extracellular to periplasm), encoded by phoE or ompF or ompN or ompC.
- Phosphotyrosine [extracellular space] <-> Phosphotyrosine [periplasm]. Phopho-L-tyrosine transport via diffusion (extracellular to periplasm), encoded by ompC or phoE or ompF or ompN.
- UDPgalactose [extracellular space] <-> UDPgalactose [periplasm]. UDPgalactose transport via diffusion (extracellular to periplasm), encoded by phoE or ompF or ompN or ompC.
- UDP-D-glucuronate [extracellular space] <-> UDP-D-glucuronate [periplasm]. UDP-D-glucuronate transport via diffusion (extracellular to periplasm), encoded by phoE or ompF or ompN or ompC.
- UDPglucose [extracellular space] <-> UDPglucose [periplasm]. UDPglucose transport via diffusion (extracellular to periplasm), encoded by phoE or ompF or ompN or ompC.
- L-Tyrosine [extracellular space] <-> L-Tyrosine [periplasm]. L-tyrosine transport via diffusion (extracellular to periplasm), encoded by phoE or ompF or ompN or ompC.
- UDP-N-acetyl-D-glucosamine [extracellular space] <-> UDP-N-acetyl-D-glucosamine [periplasm]. UDP-N-acetyl-D-glucosamine transport via diffusion (extracellular to periplasm), encoded by phoE or ompF or ompN or ompC.
- UMP [extracellular space] <-> UMP [periplasm]. UMP transport via diffusion (extracellular to periplasm), encoded by ompF or ompN or ompC or phoE.
- UDP-N-acetyl-D-galactosamine [extracellular space] <-> UDP-N-acetyl-D-galactosamine [periplasm]. UDP-N-acetyl-D-galactosamine transport via diffusion (extracellular to periplasm), encoded by phoE or ompF or ompN or ompC.
- Putrescine [extracellular space] <-> Putrescine [periplasm]. Putrescine transport via diffusion (extracellular to periplasm), encoded by phoE or ompF or ompN or ompC.
- Uracil [extracellular space] <-> Uracil [periplasm]. Uracil transport via diffusion (extracellular to periplasm), encoded by phoE or ompF or ompN or ompC.
- Urea [extracellular space] <-> Urea [periplasm]. Urea transport via diffusion (extracellular to periplasm), encoded by phoE or ompF or ompN or ompC.
- L-Xylulose [extracellular space] <-> L-Xylulose [periplasm]. L-xylulose transport via diffusion (extracellular to periplasm), encoded by phoE or ompF or ompN or ompC.
- D-Xylose [extracellular space] <-> D-Xylose [periplasm]. D-xylose transport via diffusion (extracellular to periplasm), encoded by phoE or ompF or ompN or ompC.
- Zinc [extracellular space] <-> Zinc [periplasm]. Zinc (Zn+2) transport via diffusion (extracellular to periplasm), encoded by phoE or ompF or ompN or ompC.
- L-Valine [extracellular space] <-> L-Valine [periplasm]. L-valine transport via diffusion (extracellular to periplasm), encoded by phoE or ompF or ompN or ompC.
- Xanthine [extracellular space] <-> Xanthine [periplasm]. Xanthine transport via diffusion (extracellular to periplasm), encoded by phoE or ompF or ompN or ompC.
- Xanthosine 5'-phosphate [extracellular space] <-> Xanthosine 5'-phosphate [periplasm]. XMP transport via diffusion (extracellular to periplasm), encoded by phoE or ompF or ompN or ompC.
- Xanthosine [extracellular space] <-> Xanthosine [periplasm]. Xanthosine transport via diffusion (extracellular to periplasm), encoded by phoE or ompF or ompN or ompC.
- Pyridoxamine [extracellular space] <-> Pyridoxamine [periplasm]. Pyridoxamine transport via diffusion (extracellular), encoded by ompC or ompF or ompN or phoE.
- Pyridoxine [extracellular space] <-> Pyridoxine [periplasm]. Pyridoxine transport via diffusion (extracellular), encoded by ompC or ompF or ompN or phoE.
- D Arabinose [extracellular space] <-> D Arabinose [periplasm]. D-arabinose transport via diffusion (extracellular to periplasm), encoded by ariR or ydgJ or mak.

Subsystem: Transport, Outer Membrane Porin